Ortholog: MFS transporter, MHS family, proline/betaine transporter
KEGG ortholog K03762
Symbol: proP

Functional classification:
* KEGG Orthology (KO) > Brite Hierarchies > Protein families: signaling and cellular processes > Transporters
* Transporters > Major facilitator superfamily (MFS) > Organic acid transporters > Metabolite:H+ symporter (MHS) family

Genes in model organisms:
* Escherichia coli K-12 MG1655: proP
* Pseudomonas aeruginosa PAO1: PA5370

Cross-references:
* COG: COG0477 COG2814
* TC: 2.A.1.6.4 2.A.1.6.14

References:
* Culham DE et al. Isolation and sequencing of Escherichia coli gene proP reveals unusual structural features of the osmoregulatory proline/betaine transporter, ProP. J Mol Biol 229:268-76 (1993) PMID:8421314
